# Inositol polyphosphate multikinase (IPMK, UniProt Q8NFU5)

Organism: Homo sapiens
EC: 2.7.1.151

## Function
Inositol phosphate kinase with a broad substrate specificity. Has a preference for inositol 1,4,5-trisphosphate (Ins(1,4,5)P3) and inositol 1,3,4,6-tetrakisphosphate (Ins(1,3,4,6)P4).

## Reactions catalysed
2 Adenosine triphosphate + Inositol 1,4,5-trisphosphate => 2 Adenosine diphosphate + 1D-Myo-inositol 1,4,5,6-tetrakisphosphate
2 Adenosine triphosphate + 1D-Myo-inositol 1,4,5,6-tetrakisphosphate => 2 Adenosine diphosphate + Inositol 1,3,4,5,6-pentakisphosphate
Inositol 1,4,5-trisphosphate + Adenosine triphosphate => 1D-Myo-inositol 1,4,5,6-tetrakisphosphate + Adenosine diphosphate
1D-Myo-inositol 1,4,5,6-tetrakisphosphate + Adenosine triphosphate => Inositol 1,3,4,5,6-pentakisphosphate + Adenosine diphosphate
Inositol 1,3,4,5-tetraphosphate + Adenosine triphosphate => Inositol 1,3,4,5,6-pentakisphosphate + Adenosine diphosphate
1D-Myo-inositol 1,3,4,6-tetrakisphosphate + Adenosine triphosphate => Inositol 1,3,4,5,6-pentakisphosphate + Adenosine diphosphate
Inositol 1,4,5-trisphosphate + Adenosine triphosphate => Inositol 1,3,4,5-tetraphosphate + Adenosine diphosphate